Binding of (ant)agonist to peroxisome proliferator–activated receptor alpha
Key event 2219, AOP-Wiki

Level of organisation: Molecular
Downstream events: Reduced number of oligodendrocytes; Altered peroxisome proliferator–activated receptor alpha activity; Altered, cholesterol metabolism

Part of:
- Reduced oligodendrocyte differentiation during neurodevelopment leading to impaired learning and memory (AOP 525, as molecular initiating event)